H2AZ2 (H2A histone family, member V)
Signalling relations curated in SPIKE. Organism: Homo sapiens.

Member of: H2A (family)
Interacts with: CAMSAP2 (IP) [PMID 16713569]